Organism: Homo sapiens

Regulation collected from pathway and interaction resources:
AR (Androgen receptor) regulates transcription of [this gene product] [HTRIdb; PMID 20610535]
Binding partners, no direction known: UBQLN4 [HPRD, SPIKE; PMID 16713569]

Intercellular roles and location: intracellular, plasma membrane transmembrane, transmembrane

Target: NOMO3
Identifier: P69849
Protein name: BOS complex subunit NOMO3